Curated chemical-gene interactions, Comparative Toxicogenomics Database
Organism: Canis lupus familiaris

Interactions in context:
- the compound inhibits the reaction [Calcium Oxalate results in increased activity of CASP3 protein] (PMID 25446497)
- the compound inhibits the reaction [Calcium Oxalate results in increased activity of CASP9 protein] (PMID 25446497)

Effects on cell and tissue processes:
- the compound inhibits the reaction [Calcium Oxalate results in increased lipid oxidation], in Madin Darby Canine Kidney Cells (PMID 25446497)
- the compound inhibits the reaction [Calcium Oxalate results in increased positive regulation of apoptotic DNA fragmentation], in Madin Darby Canine Kidney Cells (PMID 25446497)

Compound: Diosgenin (MeSH D004144)
